EC 2.4.1.38: beta-N-acetylglucosaminylglycopeptide beta-1,4-galactosyltransferase (BRENDA) (part 1 of 5)
Synonyms: (alpha4Gal-T1), 4betaGalT, acetyllactosamine synthetase, alpha-1,4-galactosyltransferase I, B4GALT1, beta 1, 4-GalT-I, beta 1,4-galactosyltransferase 1, beta 1,4-GalT-I, beta 1,4GalT V, beta(1,4)-galactosyltransferase, beta(1,4)-GalT, beta(1,4)-GT, beta-1,4 galactosyltransferase I, beta-1,4 galactosyltransferase V, beta-1,4-galactosyltransferase, beta-1,4-galactosyltransferase 1, beta-1,4-galactosyltransferase I, beta-1,4-galactosyltransferase IV, beta-1,4-galactosyltransferase-I, beta-1,4-GalT, beta-1,4-GalT I, beta-1,4-GalT V, beta-1,4-GalT-I, beta-1,4-GalT5, beta-1,4-GalT6, beta-1,4-GalT7, beta-1,4-GT-IV, beta-N-acetyl-beta1-4-galactosyltransferase, beta-N-acetylglucosaminide beta1-4-galactosyltransferase, beta1,4-Gal-transferase T1, beta1,4-galactosyltransferase, beta1,4-galactosyltransferase 1, beta1,4-galactosyltransferase 7, beta1,4-galactosyltransferase I, beta1,4-galactosyltransferase II, beta1,4-galactosyltransferase V, beta1,4-galactosyltransferase-1, beta1,4-galactosyltransferase-I, beta1,4-galactosyltransferase1, beta1,4-GalT1, beta1,4-GalT7, beta1,4-GT, beta1,4-GT 1, beta1,4GalT II, beta1,4GT1, beta1-4-galactosyltransferase, beta1-4GalT, beta1-4GalT1, beta4 Gal-transferase, beta4-GalT-I, beta4-GalT-II, beta4-GalT-III, beta4-GalT-IV, beta4-GalT-V, beta4Gal-T1, beta4GalT, beta4GalT-II, beta4GalT1, beta4GalT7, betaGalT, betaGalT-1, betaGALT1, betaGT, EC 2.4.1.98, Gal-T, Gal-T1, galactosyltransferase 7, galactosyltransferase, uridine diphosphogalactose-acetylglucosamine, GalNAcT2, GALT, GalT I, GalT V, GalT1, GalTase, GalTI, glycoprotein 4-beta-galactosyl-transferase, glycoprotein beta-galactosyltransferase, HP0826, lactosamine synthase, lactosamine synthetase, lactose synthetase A protein, LgtB, More, N-acetylglucosamine beta1,4 galactosyltransferase, N-acetyllactosamine synthetase, NAL synthetase, thyroid galactosyltransferase, thyroid glycoprotein beta-galactosyltransferase, UDP-beta-1,4-galactosyltransferase, UDP-Gal:betaGlcNAc beta-1,4-galactosyltransferase, polypeptide 1, UDP-Gal:N-acetylglucosamine beta1-4-galactosyltransferase, UDP-galactose N-acetylglucosamine beta-4-galactosyltransferase, UDP-galactose-acetylglucosamine galactosyltransferase, UDP-galactose-N-acetylglucosamine beta-1,4-galactosyltransferase, UDP-galactose-N-acetylglucosamine galactosyltransferase, UDP-galactose:N-acetylglucosaminide beta1-4-galactosyltransferase, UDP-N-acetylgalactosamine:polypeptide N-acetylgalactosaminyltransferase 2, UDPgalactose-glycoprotein galactosyltransferase, UDPgalactose-N-acetylglucosamine beta-D-galactosyltransferase, UDPgalactose:N-acetyl-beta-D-glucosaminylglycopeptide beta-1,4-galactosyltransferase, UDPgalactose:N-acetylglucosaminyl(beta1-4)galactosyltransferase, uridine diphosphogalactose-acetylglucosamine galactosyltransferase, uridine diphosphogalactose-glycoprotein galactosyltransferase
KEGG pathways: Galactose metabolism; N-Glycan biosynthesis; Various types of N-glycan biosynthesis
MetaCyc pathways: ABH and Lewis epitopes biosynthesis from type 2 precursor disaccharide; H. pylori 26695 O-antigen biosynthesis; biosynthesis of Lewis epitopes (H. pylori); complex N-linked glycan biosynthesis (vertebrates); i antigen and I antigen biosynthesis; terminal O-glycans residues modification (via type 2 precursor disaccharide)

Paquet, M.R.; Moscarello, M.A. A kinetic comparison of partially purified rat liver Golgi and rat serum galactosyltransferases (1984), Biochem. J., 218, 745-751.
Organisms: Bos taurus, Rattus norvegicus
Substrates and products: UDPgalactose + N-acetylglucosamine -> UDP + N-acetyllactosamine [Rattus norvegicus, Bos taurus]
Metals and ions: Mn2+ [Bos taurus]; Mn2+ (maximal activity at 3-5 mM) [Rattus norvegicus]; Mn2+ (optimal concentration 3-5 mM) [Rattus norvegicus]
Inhibitors (-): alpha-lactalbumin (inhibits reaction with UDPgalactose and N-acetylglucosamine) [Bos taurus, Rattus norvegicus]
KM: 0.043 mM for UDPgalactose [Bos taurus]; 0.052 mM for UDPgalactose (enzyme from serum) [Rattus norvegicus]; 0.065 mM for UDPgalactose (enzyme from liver) [Rattus norvegicus]; 0.33 mM for N-acetylglucosamine (enzyme from liver) [Rattus norvegicus]; 0.5 mM for N-acetylglucosamine [Bos taurus]; 1.49 mM for N-acetylglucosamine [Rattus norvegicus]
Localisation: Golgi apparatus [Rattus norvegicus, Bos taurus]
Source tissue: liver [Rattus norvegicus, Bos taurus]; serum [Rattus norvegicus]
Storage: 4°C, purified and concentrated enzyme is stable for 4 weeks [Rattus norvegicus]
Purification: partial [Rattus norvegicus]

Ramakrishnan, B.; Qasba, P.K. Crystal structure of lactose synthase reveals a large conformational change in its catalytic component, the beta1,4-galactosyltransferase-I (2001), J. Mol. Biol., 310, 205-218.
Organisms: Bos taurus
Crystal structure: recombinant enzyme, crystal structure of lactose synthase reveals a large conformational change in its catalytic component, the beta1,4-galactosyltransferase-I

Blanken, W.M.; van den Eijnden, D.H. Biosynthesis of terminal Gal alpha (1-3)Gal beta 1-4)GlcNAc-R oligosaccharide sequences on glycoconjugates. Purification and acceptor specificity of a UDP-Gal:N-acetyllactosaminide alpha(1-3)galactosyltransferase from calf thymus (1985), J. Biol. Chem., 260, 12927-12934.
Organisms: Bos taurus
Protein: calf
Source tissue: thymus
Subunits: x * 51000, SDS-PAGE
Molecular weight: 51000 Da (x * 51000, SDS-PAGE); 59000 Da (gel filtration)

Smith, C.A.; Brew, K. Isolation and characteristics of galactosyltransferase from Golgi membranes of lactating sheep mammary glands (1977), J. Biol. Chem., 252, 7294-7299.
Organisms: Ovis aries
Metals and ions: Mn2+ (required)
Localisation: Golgi apparatus
Source tissue: mammary gland
Storage: 4°C, 0.1% bovine serum albumin, stable for 3 months

Helting, T.; Erbing, B. Galactosyltransfer in mouse mastocytoma: purification and properties of N-acetyllactosamine synthetase (1973), Biochim. Biophys. Acta, 293, 94-104.
Organisms: Mus musculus
Substrates and products: UDPgalactose + glucose -> lactose + UDP (in presence of alpha-lactalbumin); UDPgalactose + N-acetylglucosamine -> UDP + N-acetyllactosamine
Metals and ions: Ca2+ (can partially replace Mn2+); Mg2+ (can partially replace Mn2+); Mn2+ (required)
Activators (+): alpha-lactalbumin (stimulates transfer of galactose from UDPgalactose to N-acetylgalactosamine)
KM: 0.25 mM for UDPgalactose; 1 mM for N-acetylglucosamine
Localisation: microsome
Source tissue: mastocytoma cell
pH optimum: 8.2
pH range: 5-9.3 (pH 5.0: about 60% of maximal activity, pH 9.3: about 45% of maximal activity)
pH stability: 5-9

Schachter, H.; Jabbal, I.; Hudgin, R.L.; Pinteric, L. Intracellular localization of liver sugar nucleotide glycoprotein glycosyltransferases in a Golgi-rich fraction (1970), J. Biol. Chem., 245, 1090-1100.
Organisms: Rattus norvegicus
Natural substrates and products: UDPgalactose + N-acetylglucosaminyl at the non-reducing ends of protein-bound oligosaccharides -> ? (the enzyme may be involved in the synthesis of plasma glycoproteins by the liver during secretion, and may possibly be required for secretion of these proteins)
Substrates and products: UDPgalactose + N-acetylglucosamine -> UDP + N-acetyllactosamine
Localisation: Golgi apparatus
Source tissue: liver

Deshmukh, D.S.; Bear, W.D.; Soifer, D. Isolation and characterization of an enriched Golgi fraction from rat brain (1978), Biochim. Biophys. Acta, 542, 284-295.
Organisms: Rattus norvegicus
Substrates and products: UDPgalactose + N-acetylglucosamine -> UDP + N-acetyllactosamine
Localisation: Golgi apparatus; Golgi membrane
Source tissue: brain
Thermal stability: 45 °C (stable up to)

Nakazawa, K.; Furukawa, K.; Kobata, A.; Narimatsu, H. Characterization of a murine beta 1-4 galactosyltransferase expressed in COS-1 cells (1991), Eur. J. Biochem., 196, 363-368.
Organisms: Mus musculus
Reaction and mechanism: UDP-alpha-D-galactose + N-acetyl-beta-D-glucosaminylglycopeptide = UDP + beta-D-galactosyl-(1->4)-N-acetyl-beta-D-glucosaminylglycopeptide (the sequences of cDNA isolated from mammary and F9 cell lines are identical, thus indicating that EC 2.4.1.38 and EC 2.4.1.90 are non-distinguishable)
Substrates and products: UDPgalactose + asialo-agalacto-transferrin -> ? (transfer of galactose to N-acetylglucosamine residues of Asn-linked sugar chains of glycoproteins in a beta1-4linkage); UDPgalactose + glucose -> lactose + UDP (in presence of alpha-lactalbumin); UDPgalactose + N-acetylglucosamine -> UDP + N-acetyllactosamine
Metals and ions: Mn2+ (required); Mn2+ (optimal concentration is 10 mM)
Activators (+): alpha-lactalbumin (stimulates transfer of galactose from UDPgalactose to N-acetylgalactosamine)
Inhibitors (-): alpha-lactalbumin (partially inhibits reaction with UDPgalactose and asialo-agalacto-transferrin); EDTA
KM: 0.024 mM for UDPgalactose (enzyme in pCMGT1-transfected cells); 0.056 mM for asialo-agalacto-transferrin (enzyme in pCMGT1-transfected cells); 1.9 mM for N-acetylglucosamine (enzyme in pCMGT1-transfected cells)
Source tissue: F9 cell
Cloning: expression in Cos-1 cells

Nakazawa, K.; Ando, T.; Kimura, T.; Narimatsu, H. Cloning and sequencing of a full-length cDNA of mouse N-acetylglucosamine (beta 1-4)galactosyltransferase (1988), J. Biochem., 104, 165-168.
Organisms: Mus musculus
Source tissue: F9 cell
Cloning: cloning and sequencing of the full-length cDNA

Shaper, N.L.; Hollis, G.F.; Douglas, J.G.; Kirsch, I.R.; Shaper, J.H. Characterization of the full length cDNA for murine beta-1,4-galactosyltransferase. Novel features at the 5-end predict two translational start sites at two in-frame AUGs (1988), J. Biol. Chem., 263, 10420-10428.
Organisms: Mus musculus
Natural substrates and products: UDPgalactose + N-acetylglucosaminyl at the non-reducing ends of protein-bound oligosaccharides -> ? (biosynthesis of carbohydrate moieties of glycoproteins and glycolipids, role in intercellular recognition and adhesion)
Localisation: Golgi apparatus
Source tissue: C-127 cell
Molecular weight: two related forms of enzyme of 399 and 386 amino acids are synthesized as a consequence of alternative translation initiation. The long enzyme form has a NH2-terminal extension of 13 amino acids; 42960 Da (calculation from gene sequence, short form, transmembrane enzyme); 44420 Da (long form with NH2-terminal extension of 13 amino acids, calculation from gene sequence)

Shaper, N.L.; Shaper, J.H.; Meuth, J.L.; Fox, J.L.; Chang, H.; Kirsch, I.R.; Hollis, G.F. Bovine galactosyltransferase: identification of a clone by direct immunological screening of a cDNA expression library (1986), Proc. Natl. Acad. Sci. USA, 83, 1573-1577.
Organisms: Bos taurus
Natural substrates and products: UDPgalactose + N-acetylglucosaminyl at the non-reducing ends of protein-bound oligosaccharides -> ?
Source tissue: MDBK cell (ATCC No. CCL22)
Cloning: isolation of a cDNA clone that encodes a major portion of galactosyltransferase

Shaper, N.L.; Wright, W.W.; Shaper, J.H. Murine beta 1,4-galactosyltransferase: both the amounts and structure of the mRNA are regulated during spermatogenesis (1990), Proc. Natl. Acad. Sci. USA, 87, 791-795.
Organisms: Mus musculus
Source tissue: spermatogonium (during differentiation from spermatogonia to pachytene spermatocytes the amount of UDP beta1,4-galactosyltransferase mRNA is reduced to barley detectable levels); testis (during differentiation from spermatogonia to pachytene spermatocytes the amount of UDO beta1,4-galactosyltransferase mRNA is reduced to barley detectable levels)

Narimatsu, H.; Sinha, S.; Brew, K.; Okayama, H.; Qasba, P.K. Cloning and sequencing of cDNA of bovine N-acetylglucosamine (beta 1-4)galactosyltransferase (1986), Proc. Natl. Acad. Sci. USA, 83, 4720-4724.
Organisms: Bos taurus
Metals and ions: Mn2+
Source tissue: mammary gland
Cloning: cloning and sequencing of cDNA

Watzele, G.; Berger, E.G. Near identity of HeLa cell galactosyltransferase with the human placental enzyme (1990), Nucleic Acids Res., 18, 7174.
Organisms: Homo sapiens
Source tissue: HeLa cell; placenta
Cloning: comparison of sequences of enzyme from placenta and HeLa cells

Amano, J.; Straehl, P.; Berger, E.G.; Kochibe, N.; Kobata, A. Structures of mucin-type sugar chains of the galactosyltransferase purified from human milk. Occurrence of the ABO and Lewis blood group determinants (1991), J. Biol. Chem., 266, 11461-11477.
Organisms: Homo sapiens
Source tissue: milk
Post-translational modification: glycoprotein (structure of mucin-type sugar depends on blood group)

Yadav, S.; Brew, K. Identification of a region of UDP-galactose:N-acetylglucosamine beta 4-galactosyltransferase involved in UDP-galactose binding by differential labeling (1990), J. Biol. Chem., 265, 14163-14169.
Organisms: Bos taurus
Inhibitors (-): UDP (treatment with periodate-cleaved UDP and NaCNBH3 results in a loss of 80% of enzyme activity, which is largely prevented by UDP-galactose)
Localisation: soluble
Source tissue: milk

D'Agostaro, G.; Bendiak, B.; Tropak, M. Cloning of cDNA encoding the membrane-bound form of bovine beta 1,4-galactosyltransferase (1989), Eur. J. Biochem., 183, 211-217.
Organisms: Bos taurus
Natural substrates and products: UDPgalactose + N-acetylglucosaminyl at the non-reducing ends of protein-bound oligosaccharides -> ? (enzyme participates in the biosynthesis of the oligosaccharide structures of glycoproteins and glycolipids)
Localisation: Golgi apparatus; membrane (N-terminal hydrophobic segment serves as the membrane anchor, the C-terminal region is oriented within the lumen of the Golgi membranes)
Source tissue: liver; milk
Molecular weight: 44880 Da (unglycosylated enzyme, calculation from gene sequence)

Hollis, G.F.; Douglas, J.G.; Shaper, N.L.; Shaper, J.H.; Stafford-Hollis, J.M.; Evans, R.J.; Kirsch, I.R. Genomic structure of murine beta-1,4-galactosyltransferase (1989), Biochem. Biophys. Res. Commun., 162, 1069-1075.
Organisms: Mus musculus
Substrates and products: UDPgalactose + N-acetylglucosamine -> UDP + N-acetyllactosamine
Localisation: Golgi apparatus; Golgi membrane
Cloning: isolation and characterization of the genomic locus

Mengle-Gaw, L.; McCoy-Haman, M.F.; Tiemeier, D.C. Genomic structure and expression of human beta-1,4-galactosyltransferase (1991), Biochem. Biophys. Res. Commun., 176, 1269-1276.
Organisms: Homo sapiens
Localisation: Golgi apparatus
Source tissue: HeLa cell expression of extremely high levels of mRNA
Cloning: molecular cloning and nucleotide sequencing

Krezdorn, C.H.; Watzele, G.; Kleene, R.B.; Ivanov, S.X.; Berger, E.G. Purification and characterization of recombinant human beta 1-4 galactosyltransferase expressed in Saccharomyces cerevisiae (1993), Eur. J. Biochem., 212, 113-120.
Organisms: Homo sapiens
Protein: expressed in Saccharomyces cerevisiae
KM: 0.028 mM for UDPgalactose (recombinant enzyme); 0.082 mM for UDPgalactose; 2.8 mM for N-acetylglucosamine; 3.6 mM for N-acetylglucosamine (recombinant enzyme)
Specific activity: 4.7 µmol/min/mg
Source tissue: HeLa cell
Post-translational modification: glycoprotein
Subunits: x * 47000, deglycosylated enzyme form, SDS-PAGE; x * 48000, glycosylated enzyme form
Molecular weight: 47000 Da (x * 47000, deglycosylated enzyme form, SDS-PAGE); 48000 Da (x * 48000, glycosylated enzyme form)
Temperature optimum: 42 °C
Thermal stability: 56 °C (inactivation at)
Storage: -20°C, stable fo at least 1 month
Cloning: recombinant enzyme is N-glycosylated
Purification: expressed in Saccharomyces cerevisiae

Kawano, J.i.; Oinuma, T.; Nakayama, T.; Suganuma, T. Characterization of beta 1->4 galactosyltransferase purified from rat liver microsomes (1992), J. Biochem., 111, 568-572.
Organisms: Rattus norvegicus
Substrates and products: UDPgalactose + ovomucoid -> UDP + ovomucoid with beta-1,4-bound galactose
Localisation: Golgi apparatus; microsome; soluble
Source tissue: liver
Subunits: x * 53000, SDS-PAGE
Molecular weight: 53000 Da (x * 53000, SDS-PAGE)
pH optimum: 6.5

Bendiak, B.; Ward, L.D.; Simpson, R.J. Proteins of the Golgi apparatus. Purification to homogeneity, N-terminal sequence, and unusually large Stokes radius of the membrane-bound form of UDP-galactose:N-acetylglucosamine beta 1-4galactosyltransferase from rat liver (1993), Eur. J. Biochem., 216, 405-417.
Organisms: Rattus norvegicus
Substrates and products: UDPgalactose + N-acetylglucosamine -> UDP + N-acetyllactosamine
Localisation: membrane
Source tissue: liver
Subunits: x * 50000-51000, SDS-PAGE
Molecular weight: 440000 gel filtration
Specific activity (µmol/min/mg): 19.8

Mitranic, M.M.; Moscarello, M.A. The influence of various lipids on the activity of bovine milk galactosyltransferase (1980), Can. J. Biochem., 58, 809-814.
Organisms: Bos taurus
Substrates and products: UDPgalactose + N-acetylglucosamine -> UDP + N-acetyllactosamine
Activators (+): dimyristoylphosphatidylcholine (activation); histone (activation); lysophosphatidylcholine (activation); Methylphosphatidylic acid (activation); phosphatidylcholine (activation); phosphatidylethanolamine (activation); phosphatidylglycerol (activation)
Inhibitors (-): phosphatidic acid; phosphatidylserine
Source tissue: milk

Weiser, M.M.; Majumdar, S.; Wilson, J.R.; Luther, R. Distribution, purification and characterization of rat intestinal UDPgalactose: N-acetylglucosaminyl(beta 1->4)galactosyltransferase (1987), Biochim. Biophys. Acta, 924, 323-331.
Organisms: Rattus norvegicus
Substrates and products: UDPgalactose + ovalbumin -> (not stated)
Metals and ions: Mn2+ required; Mn2+ 0.0025 mM required for half-maximal activity
Inhibitors (-): Zn2+
Source tissue: intestinal mucosa ileal-colonic; intestine regional distribution
Subunits: x * 70000-75000, SDS-PAGE
Storage: -20°C, partially purified enzyme stable for several weeks, purified enzyme stable for 1 week
KM (mM): 0.03 UDPgalactose
Specific activity (µmol/min/mg): 0.07

Clark, P.E.; Moscarello, M.A. The modulating effects of lipids on purified rat liver Golgi galactosyltransferase (1986), Biochim. Biophys. Acta, 859, 143-150.
Organisms: Rattus norvegicus
Activators (+): dimyristoylphosphatidylcholine (activation); dioleoylphosphatidylcholine (activation); dipalmitoylphosphatidylcholine (activation); Distearoylphosphatidylcholine (activation); phosphatidylcholine (activation)
Inhibitors (-): phosphatidic acid; phosphatidylethanolamine; phosphatidylglycerol
Specific activity: 0.291 µmol/min/mg
Localisation: Golgi apparatus; Golgi membrane
Source tissue: liver
Storage: 4°C, concentrated enzyme

Paquet, M.R.; Narasimhan, S.; Schachter, H.; Moscarello, M.A. Branch specificity of purified rat liver Golgi UDP-galactose: N-acetylglucosamine beta-1,4-galactosyltransferase. Preferential transfer of of galactose on the GlcNAc beta 1,2-Man alpha 1,3-branch of a complex biantennary Asn-linked oligosaccharide (1984), J. Biol. Chem., 259, 4716-4721.
Organisms: Rattus norvegicus
Natural substrates and products: UDPgalactose + N-acetylglucosaminyl at the non-reducing ends of protein-bound oligosaccharides -> ?
Substrates and products: UDP-alpha-D-galactose + galactosyl-beta-1,4-N-acetylglucosaminyl-beta-1,2-mannosyl-alpha-1,6-(N-acetylglucosaminyl-beta-1,2-mannosyl-alpha-1,3-)mannosyl-beta-1,4-N-acetylglucosaminyl-beta-1,4-(fucosyl-alpha-1,6-)N-acetylglucosaminyl-asparagine -> ?; UDP-alpha-D-galactose + N-acetylglucosaminyl-beta-1,2-mannosyl-alpha-1,6-(galactosyl-beta-1,4-N-acetylglucosaminyl-beta-1,2-mannosyl-alpha-1,3-)mannosyl-beta-1,4-N-acetylglucosaminyl-beta-1,4-(fucosyl-alpha-1,6-)N-acetylglucosaminyl-asparagine -> ?; UDPgalactose + N-acetylglucosaminyl-beta-1,2-mannosyl-alpha-1,6-(N-acetylglucosaminyl-beta-1,2-mannosyl-alpha-1,3-)mannosyl-beta-1,4-N-acetylglucosaminyl-beta-1,4-(fucosyl-alpha-1,6-)N-acetylglucosaminyl-asparagine -> UDP + galactosyl-beta-1,4-N-acetylglucosaminyl-beta-1,2-mannosyl-alpha-1,6-(galactosyl-beta-1,4-N-acetylglucosaminyl-beta-1,2-mannosyl-alpha-1,3-)mannosyl-beta-1,4-N-acetylglucosaminyl-beta-1,4-(fucosyl-alpha-1,6-)N-acetylglucosaminyl-asparagine (product: galactose is transferred much faster to the N-acetylglucosaminyl-beta-1,2-mannosyl-alpha-1,3-branch than to the N-acetylglucosaminyl-beta-1,2-mannosyl-alpha-1,6-branch)
KM: 0.13 mM for N-acetylglucosaminyl-beta-1,2-mannosyl-alpha-1,6-(N-acetylglucosaminyl-beta-1,2-mannosyl-alpha-1,3-)mannosyl-beta-1,4-N-acetylglucosaminyl-beta-1,4-(fucosyl-alpha-1,6-)N-acetylglucosaminyl-asparagine; 0.43 mM for N-acetylglucosaminyl-beta-1,2-mannosyl-alpha-1,6-(galactosyl-beta-1,4-N-acetylglucosaminyl-beta-1,2-mannosyl-alpha-1,3-)mannosyl-beta-1,4-N-acetylglucosaminyl-beta-1,4-(fucosyl-alpha-1,6-)N-acetylglucosaminyl-asparagine; 6.28 mM for galactosyl-beta-1,4-N-acetylglucosaminyl-beta-1,2-mannosyl-alpha-1,6-(N-acetylglucosaminyl-beta-1,2-mannosyl-alpha-1,3-)mannosyl-beta-1,4-N-acetylglucosaminyl-beta-1,4-(fucosyl-alpha-1,6-)N-acetylglucosaminyl-asparagine
Localisation: Golgi apparatus
Source tissue: liver

Russo, R.N.; Shaper, N.L.; Taatjes, D.J.; Shaper, J.H. Beta 1,4-galactosyltransferase: a short NH2-terminal fragment that includes the cytoplasmic and transmembrane domain is sufficient for Golgi retention (1992), J. Biol. Chem., 267, 9241-9247.
Organisms: Bos taurus
Natural substrates and products: UDPgalactose + N-acetylglucosaminyl at the non-reducing ends of protein-bound oligosaccharides -> ? (enzyme functions in the coordinate biosynthesis of complex oligosaccharides, proposed to function in intercellular recognition and/or adhesion)
Localisation: Golgi apparatus (short and long enzyme form are resident trans-Golgi proteins, the NH2-terminal segment contains the cytoplasmic and transmembrane domains); membrane
Post-translational modification: glycoprotein
Cloning: expression of short and long enzyme form in CHO-cells

Blanken, W.M.; Hooghwinkel, G.J.M.; van den Eijnden, D.H. Biosynthesis of blood-group I and i substances. Specificity of bovine colostrum beta-N-acetyl-D-glucosaminide beta 1-4 galactosyltransferase (1982), Eur. J. Biochem., 127, 547-552.
Organisms: Bos taurus
Substrates and products: UDPgalactose + N-acetylglucosamine -> UDP + N-acetyllactosamine; UDPgalactose + N-acetylglucosaminyl-beta-1,3-(galactosyl-beta-1,4-N-acetylglucosaminyl-beta-1,6-)galactose -> UDP + galactosyl-beta-1,4-N-acetylglucosaminyl-beta-1,3-(galactosyl-beta-1,4-N-acetylglucosaminyl-beta-1,6-)galactose; UDPgalactose + N-acetylglucosaminyl-beta-1,3-(N-acetylglucosaminyl-beta-1,6-)galactose -> UDP + galactosyl-beta-1,4-N-acetylglucosaminyl-beta-1,3-(N-acetylglucosaminyl-beta-1,6-)galactose; UDPgalactose + N-acetylglucosaminyl-beta-1,3-galactose -> UDP + galactosyl-beta-1,4-N-acetylglucosaminyl-beta-1,3-galactose; UDPgalactose + N-acetylglucosaminyl-beta-1,6-galactose -> UDP + galactosyl-beta-1,4-N-acetylglucosaminyl-beta-1,6-galactose
KM: 1.5 mM for N-acetylglucosaminyl-beta-1,6-galactose (N-acetylglucosaminyl-beta-1,3-(N-acetylglucosaminyl-beta-1,6-)galactose); 1.9 mM for N-acetylglucosamine (N-acetylglucosaminyl-beta-1,3-galactose); 3.4 mM for N-acetylglucosaminyl-beta-1,3-(galactosyl-beta-1,4-N-acetylglucosaminyl-beta-1,6-)galactose; 8.2 mM for N-acetylglucosamine
Source tissue: colostrum
Stability: Triton X-100 essential for stability during purification

Berger, E.G.; Kozdrowski, I.; Weiser, M.M.; van den Eijnden, D.H.; Schiphorst, W.E.C.M. Human serum galactosyltransferase: distinction, separation and product identification of two galactosyltransferase activities (1978), Eur. J. Biochem., 90, 213-222.
Organisms: Homo sapiens
Substrates and products: UDP-alpha-D-galactose + N-acetylgalactosamine -> ?; UDPgalactose + asialo agalacto alpha1 acid glycoprotein -> ?; UDPgalactose + glucose -> lactose + UDP (in presence of alpha-lactalbumin); UDPgalactose + N-acetylglucosamine -> UDP + N-acetyllactosamine; UDPgalactose + ovalbumin -> ?
Activators (+): alpha-lactalbumin (stimulates transfer of galactose from UDPgalactose to N-acetylgalactosamine)
KM: 2.3 mM for N-acetylglucosamine; 850 mM for N-acetylgalactosamine
Source tissue: serum

Rao, G.J.S.; Chyatte, D.; Nadler, H.L. Enhancement of UDPgalactose: glycoprotein galactosyltransferase in cultured human skin fibroblasts by cationic polypeptides (1978), Biochim. Biophys. Acta, 541, 435-443.
Organisms: Homo sapiens
Substrates and products: UDPgalactose + ovalbumin -> ?
Metals and ions: Mn2+ (required); Mn2+ (Km: 0.03 mM)
Activators (+): poly(L-Arg) (activation); poly(L-Lys) (activation); Protamine sulfate (activation)
Inhibitors (-): poly(L-Glu)
KM: effects of cationic polypeptides; 0.019 mM for UDPgalactose; 0.27 mM for ovalbumin
Source tissue: skin fibroblast

Fraser, I.H.; Wadden, P.; Mookerjea, S. Purification and stabilization of galactosyltransferase from serum and lysolecithin extracted microsomes (1980), Can. J. Biochem., 58, 878-884.
Organisms: Rattus norvegicus
Substrates and products: UDPgalactose + glucose -> lactose + UDP (in presence of alpha-lactalbumin); UDPgalactose + N-acetylglucosamine -> UDP + N-acetyllactosamine
Metals and ions: Mn2+ (required)
Activators (+): alpha-lactalbumin (stimulates transfer of galactose from UDPgalactose to N-acetylgalactosamine)
Inhibitors (-): alpha-lactalbumin; EDTA
KM: 0.0118 mM for UDPgalactose (enzyme from liver microsomal membrane); 0.01205 mM for UDPgalactose (enzyme from serum)
Localisation: microsome; soluble
Source tissue: liver; serum
pH optimum: 6.5
Stability: ammonium sulfate stabilizes during storage; glycerol stabilizes during storage
Storage: -20°C, bovine serum albumin, stable for up to 60 d

Bouchilloux, S. Purification by affinity chromatography and some properties of microsomal galactosyltransferase from pig thyroid (1979), Biochim. Biophys. Acta, 569, 135-144.
Organisms: Sus scrofa
Substrates and products: UDPgalactose + degalactosylated fetuin -> UDP + fetuin containing beta-1,4-galactose linkages; UDPgalactose + N-acetylglucosamine -> UDP + N-acetyllactosamine
Metals and ions: Mn2+ (required); Mn2+ (optimal concentration is 5-10 mM MnCl2)
Inhibitors (-): EDTA
KM: 0.08 mM for UDPgalactose; 4 mM for N-acetylglucosamine
Localisation: Golgi apparatus; membrane; microsome
Source tissue: thyroid gland
Subunits: monomer (1 * 74000, SDS-PAGE)
Molecular weight: 70000 Da (gel filtration); 74000 Da (1 * 74000, SDS-PAGE)
pH optimum: 6.4-7.6
Temperature optimum: 37 °C (activity at 37°C is faster than at 31°C or at 27°C)

Tsopanakis, A.D.; Herries, D.G. Bovine galactosyl transferase. Substrate.managanese complexes and the role of manganese ions in the mechanism (1978), Eur. J. Biochem., 83, 179-188.
Organisms: Bos taurus
Reaction and mechanism: UDP-alpha-D-galactose + N-acetyl-beta-D-glucosaminylglycopeptide = UDP + beta-D-galactosyl-(1->4)-N-acetyl-beta-D-glucosaminylglycopeptide (mechanism)
Substrates and products: UDPgalactose + N-acetylglucosamine -> UDP + N-acetyllactosamine
Metals and ions: Mn2+ (required)
Source tissue: colostrum; milk
Subunits: x * 54000, enzyme from milk, SDS-PAGE
Molecular weight: 54000 Da (x * 54000, enzyme from milk, SDS-PAGE)
Storage: -20°C, 1 mg/ml bovine serum albumin

Andree, P.J.; Berliner, L.J. Metal ion and substrate binding to bovine galactosyltransferase (1980), Biochemistry, 19, 929-934.
Organisms: Bos taurus
Substrates and products: UDPgalactose + N-acetylglucosamine -> UDP + N-acetyllactosamine
Metals and ions: Mn2+ (required); Mn2+ (binding of two Mn(II) per mol of enzyme in the ternary enzyme-manganese-UDPgalactose complex. The affinity of the enzyme for manganese is much higher in the presence of UDPgalactose than in its absence)
Source tissue: milk

Cummings, R.D.; Cebula, T.A.; Roth, S. Characterization of a galactosyltransferase in plasma membrane-enriched fractions from Balb/c 3T12 cells (1979), J. Biol. Chem., 254, 1233-1240.
Organisms: Mus musculus
Substrates and products: UDPgalactose + glucose -> lactose + UDP (in presence of alpha-lactalbumin); UDPgalactose + N-acetylglucosamine -> UDP + N-acetyllactosamine
Activators (+): alpha-lactalbumin (stimulates transfer of galactose from UDPgalactose to N-acetylgalactosamine)
Inhibitors (-): alpha-lactalbumin (inhibits N-acetyllactosamine synthesis in plasma membrane fraction)
KM: 0.0127 mM for UDPgalactose; 4.6 mM for N-acetylglucosamine
Localisation: membrane (plasma membrane enriched fraction)
Source tissue: BALB/3T12-3 cell

Christner, J.E.; Distler, J.J.; Jourdian, G.W. Biosynthesis of keratan sulfate: purification and properties of a galactosyltransferase from bovine cornea (1979), Arch. Biochem. Biophys., 192, 548-558.
Organisms: Bos taurus
Natural substrates and products: UDPgalactose + N-acetylglucosaminyl at the non-reducing ends of protein-bound oligosaccharides -> ? (biosynthesis of keratan sulfate-like polysaccharides)
Substrates and products: UDP-galactose + methyl 2-acetamido-2-deoxy-beta-D-glucoside -> UDP + beta-D-galactosyl-1,4-beta-1-O-methyl-2-deoxy-2-acetylamido-beta-D-glucopyranoside (76% of the activity with N-acetylglucosamine); UDP-galactose + methyl 2-bromo-acetamido-2-deoxy-beta-D-glucoside -> UDP + beta-D-galactosyl-1,4-1-O-methyl-2-bromo-acetamido-2-deoxy-beta-D-glucoside (75% of the activity with N-acetylglucosamine); UDP-galactose + methyl 2-deoxy-2-benzamido-beta-D-glucoside -> UDP + beta-D-galactosyl-1,4-1-O-methyl-2-deoxy-2-benzamido-beta-D-glucoside (16% of the activity with N-acetylglucosamine); UDPgalactose + 2-acetamido-N-(L-aspart-4-oyl)-1,2-dideoxy-beta-glucoside -> ? (65% of the activity with N-acetylglucosamine); UDPgalactose + agalacto-ovomucoid -> ? (65% of the activity with N-acetylglucosamine); UDPgalactose + agalactokeratan -> ? (agalactokeratan from bovine cornea and nasal septum, at 5% and 13% of the activity with N-acetylglucosamine); UDPgalactose + asialo-agalacto-alpha1-glycoprotein -> ? (42% of the activity with N-acetylglucosamine); UDPgalactose + di-acetylchitobiose -> ? (54% of the activity with N-acetylglucosamine); UDPgalactose + glucose -> lactose + UDP (in presence of alpha-lactalbumin); UDPgalactose + N-acetyl-beta-D-glucosaminyl-glycopeptide -> UDP + beta-D-galactosyl-1,4-N-acetyl-beta-D-glucosaminylglycopeptide (glycoproteins containing terminal nonreducing N-acetylglucosaminyl units); UDPgalactose + N-acetylglucosamine -> UDP + N-acetyllactosamine; UDPgalactose + p-nitrophenyl 2-acetamido-2-deoxy-beta-glucoside -> ? (67% of the activity with N-acetylglucosamine); UDPgalactose + tri-N-acetylchitotriose -> ? (64% of the activity with N-acetylglucosamine)
Metals and ions: Co2+ (activation at 14.9% of the activity with Mn2+); Mn2+ (required); Mn2+ (maximal activity at 4 mM); Mn2+ (Km for MnCl2: 0.34 mM); Zn2+ (activation at 9.2% of the activity with Mn2+)
Activators (+): alpha-lactalbumin (stimulates transfer of galactose from UDPgalactose to N-acetylgalactosamine)
Inhibitors (-): alpha-lactalbumin (inhibits reaction with UDPgalactose and N-acetylglucosamine)
KM: 0.055 mM for UDPgalactose; 2.8 mM for agalactokeratan; 21 mM for D-glucose; 40 mM for N-acetylglucosamine
Specific activity: 10.7 µmol/min/mg
Localisation: soluble
Source tissue: cornea; milk
Subunits: x * 42200, SDS-PAGE
Molecular weight: 42200 Da (x * 42200, SDS-PAGE)
pH optimum: 7.5-10.5

Fleischer, B.; Smigel, M. Solubilization and properties of galactosyltransferase and sulfotransferase activities of Golgi membranes in Triton X-100 (1978), J. Biol. Chem., 253, 1632-1638.
Organisms: Rattus norvegicus
Localisation: Golgi apparatus; Golgi membrane; membrane the enzyme from kidney appears to be an intrinsic membrane protein
Source tissue: kidney; liver
Specific activity (µmol/min/mg): 0.029